MNXR109868: 2-hydroxy-2-methyl-3-phytyl-2,3-dihydronaphthoquinone:oxidized-dithiothreitol oxidoreductase

Reaction: (4R,5R)-1,2-dithiane-4,5-diol + 2-Hydroxy-vitamin K = 2,3-epoxyphylloquinone + L-1,4-dithiothreitol
Mass and charge balanced.
EC numbers: 1.1.4.2 (Transferred entry: 1.17.4.5); 1.17.4.5 (vitamin-K-epoxide reductase (warfarin-insensitive))

The same reaction in each source database:
- KEGG R05830 (2-hydroxy-2-methyl-3-phytyl-2,3-dihydronaphthoquinone:oxidized-dithiothreitol oxidoreductase): 2-Hydroxy-vitamin K + Oxidized dithiothreitol <=> Vitamin K1 epoxide + Dithiothreitol
- MetaCyc RXN-19923: oxidized dithiothreitol + 2-hydroxy-2-methyl-3-phytyl-2,3-dihydronaphthoquinone <= L-dithiothreitol + vitamin K 2,3-epoxide
- ModelSEED rxn04063 (2-hydroxy-2-methyl-3-phytyl-2,3-dihydronaphthoquinone:oxidized-dithiothreitol oxidoreductase; 2-hydroxy-2-methyl-3-phytyl-2,3-dihydronaphthoquinone:oxidized-; R05830; dithiothreitol oxidoreductase): Oxidized dithiothreitol + 2-Hydroxy-vitamin K = Dithiothreitol + Vitamin K1 oxide
